Reaction: CTP + MocA-M2 <-> Enzyme-ligand complex (SABIO-RK)

Also curated for: Escherichia coli EC 2.7.7.76 molybdenum cofactor cytidylyltransferase (PMID 21081498).